Drug: Pirfenidone (JAN/USAN/INN)
KEGG drug D01583
Also called: Esbriet (TN)

## Properties
  Formula: C12H11NO
  Exact mass: 185.0841
  Mol weight: 185.22

## Efficacy
  Analgesic, Antifibrotic, Anti-inflammatory, Antipyretic

## Diseases
  Idiopathic pulmonary fibrosis

## Targets
  TNF (TNFA, TNFSF2)
  IL1
  IL6
  CCL2
  IL10

## Pathways of the targets
  Cytokine-cytokine receptor interaction (hsa04060)
  Cellular senescence (hsa04218)
  TGF-beta signaling pathway (hsa04350)
  Hematopoietic cell lineage (hsa04640)
  TNF signaling pathway (hsa04668)

## Metabolism
  Enzyme: CYP1A2; CYP2C9, CYP2C19, CYP2D6, CYP2E1

## Class
  Immunological agent
  DG02019  Interleukin inhibitor
  Metabolizing enzyme substrate
  DG01892  CYP1A2 substrate
  DG01642  CYP2C9 substrate
  DG01639  CYP2C19 substrate
  DG01644  CYP2D6 substrate
  DG02855  CYP2E1 substrate

## Classification
  Anatomical Therapeutic Chemical (ATC) classification > L ANTINEOPLASTIC AND IMMUNOMODULATING AGENTS > L04 IMMUNOSUPPRESSANTS > L04A IMMUNOSUPPRESSANTS > L04AX Other immunosuppressants > L04AX05 Pirfenidone
  USP drug classification > Respiratory Tract/Pulmonary Agents > Pulmonary Fibrosis Agents > Pirfenidone
  Therapeutic category of drugs in Japan > 3  Agents affecting metabolism > 39  Other agents affecting metabolism > 399  Miscellaneous > 3999  Others
  Drug groups > Immunological agent > DG02019  Interleukin inhibitor
  Drug groups > Metabolizing enzyme substrate > DG01892  CYP1A2 substrate
  Drug groups > Metabolizing enzyme substrate > DG01642  CYP2C9 substrate
  Drug groups > Metabolizing enzyme substrate > DG01639  CYP2C19 substrate
  Drug groups > Metabolizing enzyme substrate > DG01644  CYP2D6 substrate
  Drug groups > Metabolizing enzyme substrate > DG02855  CYP2E1 substrate
  Target-based classification of drugs > Signaling molecules and receptors > Cytokines > Interleukins > IL1
  Target-based classification of drugs > Signaling molecules and receptors > Cytokines > Interleukins > IL6
  Target-based classification of drugs > Signaling molecules and receptors > Cytokines > Interleukins > IL10
  Target-based classification of drugs > Signaling molecules and receptors > Cytokines > Chemokines > CCL2
  Target-based classification of drugs > Signaling molecules and receptors > Cytokines > Tumor necrosis factors > TNF (TNFA, TNFSF2)
  New drug approvals in the USA [br08319.html] > New molecular entities and new therapeutic biological products
  New drug approvals in Europe [br08329.html] > European public assessment reports (EPAR) authorised medicine
  New drug approvals in Japan [br08318.html] > Drugs with new active ingredients
  New drug approvals in the USA, Europe and Japan [br08328.html] > Approval dates by FDA, EMA and PMDA
  Drug metabolizing enzymes and transporters [br08309.html] > Drug metabolizing enzymes

## Comment
  Phenylpyridine derivative
  Therapeutic category: 3999
  ATC code: L04AX05
  Product: D01583<JP/US>

## Cross-references
  CAS: 53179-13-8
  PubChem: 7848646
  ChEBI: 32016
  LigandBox: D01583
  J-GLOBAL: J10.084F
